ModelSEED biochemistry: compounds

9,10-Anthraquinone (cpd14926): formula C14H8O2, charge 0, mass 208.0; SMILES O=C1c2ccccc2C(=O)c2ccccc21; InChIKey RZVHIXYEVGDQDX-UHFFFAOYSA-N; synonyms Anthraquinone; an anthraquinone derivative; KEGG C16207; MetaCyc Anthraquinones, CPD-10180; reaction: 9,10-Anthracenediol <=> 2 H+ + 9,10-Anthraquinone (rxn07503)
1-Methoxy-2-hydroxyanthracene (cpd14927): formula C15H12O2, charge 0, mass 224.0; SMILES COc1c(O)ccc2cc3ccccc3cc12; InChIKey PXCNZFUIADLNGV-UHFFFAOYSA-N; KEGG C16208; reaction: 1,2-Anthracenediol <=> 1-Methoxy-2-hydroxyanthracene (rxn07508)
3-(2-Carboxyvinyl)naphthalene-2-carboxylic acid (cpd14928): formula C14H8O4, charge -2, mass 240.0; SMILES O=C([O-])/C=C/c1cc2ccccc2cc1C(=O)[O-]; InChIKey BWVRZRDHGKPOON-AATRIKPKSA-L; KEGG C16209; reaction: O2 + 1,2-Anthracenediol => 2 H+ + 3-(2-Carboxyvinyl)naphthalene-2-carboxylic acid (rxn07516)
6,7-Benzocoumarin (cpd14930): formula C13H8O2, charge 0, mass 196.0; SMILES O=c1ccc2cc3ccccc3cc2o1; InChIKey JKOCGAMDKVAHCI-UHFFFAOYSA-N; KEGG C16211; reaction: 6,7-Benzocoumarin => 4-(3-Hydroxy-2-naphthyl)-2-oxobut-3-enoic acid (rxn07507)
o-Nitrobenzoate (cpd14951): formula C7H4NO4, charge -1, mass 166.0; SMILES O=C([O-])c1ccccc1[N+](=O)[O-]; InChIKey SLAMLWHELXOEJZ-UHFFFAOYSA-M; synonyms 2-Nitrobenzoic acid; 2-nitrobenzoate; 2-nitrobenzoic acid; o-nitrobenzoic acid; KEGG C16234; MetaCyc CPD-9168; reaction: 2 NADPH + 2 H+ + o-Nitrobenzoate => H2O + 2 NADP + o-Hydroxylaminobenzoate (rxn07541)
MTIC (cpd14966): formula C5H8N6O, charge 0, mass 168.0; SMILES CN=NNc1[nH]cnc1C(N)=O; InChIKey MVBPAIHFZZKRGD-UHFFFAOYSA-N; KEGG C16250
(E)-Cinnamoyl-CoA (cpd14972): formula C30H39N7O17P3S, charge -3, mass 894.0; reaction: PLCT + (E)-Cinnamoyl-CoA <=> H+ + (E)-Cinnamate + (R)-Phenyllactyl-CoA (rxn07603)
Petromyzonol (cpd14974): formula C24H42O4, charge 0, mass 394.0; SMILES C[C@H](CCCO)[C@H]1CC[C@H]2[C@@H]3[C@H](O)C[C@H]4C[C@H](O)CC[C@]4(C)[C@H]3C[C@H](O)[C@]12C; InChIKey BMSROUVLRAQRBY-JLIFGLSWSA-N; synonyms 5-alpha-cholan-3-alpha,7-alpha,12-alpha,24 tetrol; 5alpha-Cholan-3alpha,7alpha,12alpha,24-tetrol; 5alpha-cholane-3alpha,7alpha,12alpha,24-tetrol; KEGG C16258; MetaCyc CPD-7261; ChEBI 50108; reaction: 3-phosphoadenylylsulfate + Petromyzonol <=> Adenosine 3-5-bisphosphate + H+ + Petromyzonol 24-sulfate (rxn07604)
Petromyzonol 24-sulfate (cpd14975): formula C24H41O7S, charge -1, mass 473.0; SMILES C[C@H](CCCOS(=O)(=O)[O-])[C@H]1CC[C@H]2[C@@H]3[C@H](O)C[C@H]4C[C@H](O)CC[C@]4(C)[C@H]3C[C@H](O)[C@]12C; InChIKey BKZKSSHAWFCVDU-JLIFGLSWSA-M; synonyms 3alpha,7alpha,12alpha-trihydroxy-5alpha-cholan-24-yl sulfate; 3alpha,7alpha,12alpha-trihydroxy-5alpha-cholan-24-yl sulfate anion; 5-alpha-cholan-3-alpha,7 alpha,12-alpha-triol 24-sulfate; 5alpha-Cholan-3alpha,7alpha,12alpha-triol 24-sulfate; KEGG C16259; MetaCyc CPD-7262; ChEBI 58809; reaction: 3-phosphoadenylylsulfate + Petromyzonol <=> Adenosine 3-5-bisphosphate + H+ + Petromyzonol 24-sulfate (rxn07604)
Scymnol (cpd14976): formula C27H48O6, charge 0, mass 468.0; SMILES C[C@H](CC[C@@H](O)C(CO)CO)[C@H]1CC[C@H]2[C@@H]3[C@H](O)C[C@@H]4C[C@H](O)CC[C@]4(C)[C@H]3C[C@H](O)[C@]12C; InChIKey DIPHJTHZUWDJIK-JPLAUYQNSA-N; synonyms (24R)-5beta-cholestane-3alpha,7alpha,12alpha,24,26,27-hexol; 5-beta-scymnol; 5beta-Cholestane-3alpha,7alpha,12alpha,24,26,27-hexol; 5beta-Scymnol; 5beta-scymnol; KEGG C16260; MetaCyc 5-BETA-SCYMNOL; ChEBI 50106; reaction: 3-phosphoadenylylsulfate + Scymnol <=> Adenosine 3-5-bisphosphate + H+ + 5beta-Scymnol sulfate (rxn07605)
5beta-Scymnol sulfate (cpd14977): formula C27H47O9S, charge -1, mass 547.0; SMILES C[C@H](CC[C@@H](O)C(CO)COS(=O)(=O)[O-])[C@H]1CC[C@H]2[C@H]3C(C[C@H](O)[C@]12C)[C@@]1(C)CC[C@@H](O)C[C@H]1C[C@H]3O; InChIKey JKUSPYUETNXNRO-JWBDLDPOSA-M; synonyms (24R)-3alpha,7alpha,12alpha,24,26-pentahydroxy-5beta-cholestan-27-yl sulfate; 5-beta-scymnol sulfate; 5beta-scymnol sulfate anion; KEGG C16261; MetaCyc 5-BETA-SCYMNOL-SULFATE; ChEBI 58808; reaction: 3-phosphoadenylylsulfate + Scymnol <=> Adenosine 3-5-bisphosphate + H+ + 5beta-Scymnol sulfate (rxn07605)
3-Chloro-2-hydroxymuconic semialdehyde (cpd14982): formula C6H4ClO4, charge -1, mass 175.0; SMILES O=C/C=C\C(Cl)=C(\O)C(=O)[O-]; InChIKey JLQFJRRWDWBGRV-OIFXTYEKSA-M; KEGG C16266; reaction: O2 + 3-Chlorocatechol => H+ + 3-Chloro-2-hydroxymuconic semialdehyde (rxn07618)
Cyclopropanecarboxylate (cpd14983): formula C4H5O2, charge -1, mass 85.0; SMILES O=C([O-])C1CC1; InChIKey YMGUBTXCNDTFJI-UHFFFAOYSA-M; KEGG C16267; reaction: ATP + CoA + Cyclopropanecarboxylate <=> ADP + Phosphate + Cyclopropanecarboxyl-CoA (rxn07619)
Rhodopinal glucoside (cpd14987): formula C46H66O7, charge 0, mass 730.0; SMILES CC(C)=CCC/C(C)=C/C=C/C(C)=C/C=C/C(C)=C/C=C/C=C(C=O)\C=C\C=C(C)\C=C\C=C(/C)CCCC(C)(C)O[C@@H]1O[C@H](CO)[C@@H](O)[C@H](O)[C@H]1O; InChIKey KMCAYUSNEOYNIP-GFHGTIOLSA-N; KEGG C16271; reaction: Rhodopinal => Rhodopinal glucoside (rxn07634)
(2S,2'S)-Oscillol 2,2'-di(alpha-L-fucoside) (cpd14991): formula C52H76O12, charge 0, mass 892.0; SMILES CC(/C=C/C=C(C)/C=C/C=C(C)/C=C/[C@H](O[C@@H]1O[C@@H](C)[C@@H](O)[C@@H](O)[C@@H]1O)C(C)(C)O)=C\C=C\C=C(C)\C=C\C=C(C)\C=C\C=C(C)\C=C\[C@H](O[C@@H]1O[C@@H](C)[C@@H](O)[C@@H](O)[C@@H]1O)C(C)(C)O; InChIKey ZYYNEJWFGGVJQZ-ASFDWNNCSA-N; KEGG C16275; reaction: (2S,2'S)-Oscillol => (2S,2'S)-Oscillol 2,2'-di(alpha-L-fucoside) (rxn07636)
R.g.-Keto III (cpd14994): formula C42H60O4, charge 0, mass 628.0; SMILES COC(C)(C)CCC(=O)/C(C)=C/C=C/C(C)=C/C=C/C(C)=C/C=C/C=C(C)/C=C/C=C(C)/C=C/C=C(\C)C(=O)CCC(C)(C)OC; InChIKey YYCQFETXOGJFMD-IDPZBRFSSA-N; KEGG C16278; reaction: R.g.-Keto I => R.g.-Keto III (rxn07638)
Thiobenzamide (cpd14997): formula C7H7NS, charge 0, mass 137.0; SMILES NC(=S)c1ccccc1; InChIKey QIOZLISABUUKJY-UHFFFAOYSA-N; KEGG C16281; MetaCyc CPD-19995; reaction: NADPH + O2 + H+ + Thiobenzamide => H2O + NADP + Thiobenzamide S-oxide (rxn07627)
D-Thevetose (cpd15003): formula C7H14O5, charge 0, mass 178.0; SMILES CO[C@H]1[C@H](O)[C@@H](C)OC(O)[C@@H]1O; InChIKey OEKPKBBXXDGXNB-QTSLKERKSA-N; KEGG C16287
Pelargonidin 3-O-3'',6''-O-dimalonylglucoside (cpd15004): formula C27H22O16, charge -2, mass 601.0; SMILES O=C([O-])CC(=O)OC[C@H]1O[C@@H](Oc2cc3c([O-])cc(O)cc3[o+]c2-c2ccc(O)cc2)[C@H](O)[C@@H](OC(=O)CC(=O)[O-])[C@@H]1O; InChIKey FYXSNZOHHSEKPD-MQWSOPDOSA-L; synonyms pelargonidin 3-O-(3",6"-O-dimalonyl-beta-glucopyranoside; KEGG C16288; MetaCyc CPD-16544; reaction: Malonyl-CoA + Pelargonidin 3-O-(6-O-malonyl-beta-D-glucoside) <=> CoA + Pelargonidin 3-O-3'',6''-O-dimalonylglucoside (rxn07674)
Cyanidin 3-O-3'',6''-O-dimalonylglucoside (cpd15005): formula C27H22O17, charge -2, mass 617.0; SMILES O=C([O-])CC(=O)OC[C@H]1O[C@@H](Oc2cc3c([O-])cc(O)cc3[o+]c2-c2ccc(O)c(O)c2)[C@H](O)[C@@H](OC(=O)CC(=O)[O-])[C@@H]1O; InChIKey CXGHPQSURHQOBH-MQWSOPDOSA-L; KEGG C16289; reaction: Malonyl-CoA + Cyanidin-3-(6'-malonylglucoside) <=> CoA + Cyanidin 3-O-3'',6''-O-dimalonylglucoside (rxn07675)
Delphinidin 3-O-3'',6''-O-dimalonylglucoside (cpd15006): formula C27H22O18, charge -2, mass 632.0; SMILES O=C([O-])CC(=O)OC[C@H]1O[C@@H](Oc2cc3c([O-])cc(O)cc3[o+]c2-c2cc(O)c(O)c(O)c2)[C@H](O)[C@@H](OC(=O)CC(=O)[O-])[C@@H]1O; InChIKey VXCZGIIAIJXTMN-WETICWMGSA-L; synonyms delphinidin 3-O-(3",6"-O-dimalonyl-beta-glucopyranoside); KEGG C16290; MetaCyc CPD-16543; reaction: Malonyl-CoA + Delphinidin 3-O-(6-O-malonyl-beta-D-glucoside) <=> CoA + Delphinidin 3-O-3'',6''-O-dimalonylglucoside (rxn07676)
7,8-Dihydro-beta-carotene (cpd15007): formula C40H58, charge 0, mass 538.0; SMILES CC1=C(/C=C/C(C)=C/C=C/C(C)=C/C=C/C=C(C)/C=C/C=C(\C)CCC2=C(C)CCCC2(C)C)C(C)(C)CCC1; InChIKey ZWHNFQQCBBBUHX-RQJQFHIYSA-N; synonyms 7,8-dihydro-beta,beta-carotene; KEGG C16291; MetaCyc CPD-20647; ChEBI 80427; reaction: beta-Zeacarotene => 7,8-Dihydro-beta-carotene (rxn07646)
Malonylshisonin (cpd15015): formula C39H37O21, charge -1, mass 840.0; SMILES O=C([O-])CC(=O)OC[C@H]1O[C@@H](Oc2cc([O-])cc3[o+]c(-c4ccc(O)c(O)c4)c(O[C@@H]4O[C@H](COC(=O)C=Cc5ccc(O)cc5)[C@@H](O)[C@H](O)[C@H]4O)cc23)[C@H](O)[C@@H](O)[C@@H]1O; InChIKey HCZDGTUAMVKZNE-KMKFZPLVSA-M; KEGG C16299; MetaCyc CPD-7708; reaction: Malonyl-CoA + Shisonin <=> CoA + Malonylshisonin (rxn07700)
Ternatin A1 (cpd15018): formula C96H105O53, charge -1, mass 2104.0; SMILES O=C([O-])CC(=O)OC[C@H]1O[C@@H](Oc2cc3c([O-])cc(O)cc3[o+]c2-c2cc(O[C@@H]3O[C@H](COC(=O)/C=C/c4ccc(O[C@@H]5O[C@H](COC(=O)/C=C/c6ccc(O[C@@H]7O[C@H](CO)[C@@H](O)[C@H](O)[C@H]7O)cc6)[C@@H](O)[C@H](O)[C@H]5O)cc4)[C@@H](O)[C@H](O)[C@H]3O)c(O)c(O[C@@H]3O[C@H](COC(=O)/C=C/c4ccc(O[C@@H]5O[C@H](COC(=O)/C=C/c6ccc(O[C@@H]7O[C@H](CO)[C@@H](O)[C@H](O)[C@H]7O)cc6)[C@@H](O)[C@H](O)[C@H]5O)cc4)[C@@H](O)[C@H](O)[C@H]3O)c2)[C@H](O)[C@@H](O)[C@@H]1O; InChIKey VELNJBNYLCFDCI-YQPKVBFISA-M; KEGG C16302; MetaCyc CPD-7865; reaction: Ternatin C5 => Ternatin A1 (rxn07705)
Traumatic acid (cpd15024): formula C12H18O4, charge -2, mass 226.0; SMILES O=C([O-])/C=C/CCCCCCCCC(=O)[O-]; InChIKey MAZWDMBCPDUFDJ-VQHVLOKHSA-L; synonyms (2E)-Dodecenedioic acid; (2E)-dodec-2-enedioate; (2E)-dodec-2-enedioic acid; Dodec-2-enedioic acid; trans-traumatic acid; traumatate; KEGG C16308; MetaCyc CPD-25932; reaction: O2 + 2 Traumatin => 2 H+ + 2 Traumatic acid (rxn59973)
(+)-7-Isomethyljasmonate (cpd15034): formula C13H20O3, charge 0, mass 224.0; SMILES CC/C=C\C[C@@H]1C(=O)CC[C@@H]1CC(=O)OC; InChIKey GEWDNTWNSAZUDX-KWKBKKAHSA-N; KEGG C16318
Etherolenic acid (cpd15035): formula C18H27O3, charge -1, mass 291.0; SMILES CC/C=C\C=C\O/C=C/C=C\CCCCCCCC(=O)[O-]; InChIKey QWRJRLCIDLDGLM-GTTHPXIQSA-M; synonyms (9Z,11E,1'E,3'Z)-12-(1',3'-Hexadienyloxy)-9,11-dodecadienoic acid; (9Z,11E,1'E,3'Z)-12-(1'E,3'Z-hexadienyloxy)-9,11-dodecadienoic acid; (9Z,11E,1'E,3'Z)-12-(1'E,3'Z-hexadienyloxy)-9,11-dodecadienonate; etherolenate; KEGG C16319; MetaCyc CPD-21297; reaction: 13(S)-HPOT => H2O + Etherolenic acid (rxn07661)
Colnelenic acid (cpd15036): formula C18H27O3, charge -1, mass 291.0; SMILES CC/C=C\C/C=C\C=C\O/C=C/CCCCCCC(=O)[O-]; InChIKey OYKAXBUWOIRLGF-VMBRNALUSA-M; synonyms (8E)-9-[(1E,3Z,6Z)-Nona-1,3,6-trien-1-yloxy]non-8-enoate; (8E)-9-[(1E,3Z,6Z)-nona-1,3,6-trien-1-yloxy]non-8-enic acid anion; (8E)-9-[(1E,3Z,6Z)-nona-1,3,6-trien-1-yloxy]non-8-enoate; colnelenate; colnelenate anion; colnelenic acid anion; KEGG C16320; MetaCyc CPD-8680; ChEBI 60960; reaction: 9(S)-HPOT => H2O + Colnelenic acid (rxn07657)
10-OPDA (cpd15041): formula C18H27O3, charge -1, mass 291.0; SMILES CC/C=C\C[C@H]1C=CC(=O)[C@H]1CCCCCCCC(=O)[O-]; InChIKey IYEHRWJNUWAXAD-JMTMCXQRSA-M; synonyms (11Z,15Z)-10-Oxo-11,15-phytodienoic acid; 10-Oxo-11,15-phytodienoic acid; KEGG C16325; reaction: 9,10-EOT => 10-OPDA (rxn07656)
2(R)-HOT (cpd15058): formula C18H29O3, charge -1, mass 293.0; SMILES CC/C=C\C/C=C\C/C=C\CCCCCC[C@@H](O)C(=O)[O-]; InChIKey JQXGCBKGIBTCHY-KITAFTRQSA-M; synonyms (2R)-(9Z,12Z,15Z)-2-Hydroxyoctadecatri-9,12,15-enoic acid; (2R,9Z,12Z,15Z)-2-hydroxyoctadeca-9,12,15-trienoate; (R)-2-hydroxy-(9Z,12Z,15Z)-octadecatrienoate; (R)-2-hydroxy-(9Z,12Z,15Z)-octadecatrienoate(1-); 2(R)-HOTrE; KEGG C16342; ChEBI 76150; reaction: 2 H+ + 2(R)-HPOT + Donor-H2 <=> H2O + 2(R)-HOT + Sulfur-Acceptors (rxn49005)
Heptadecatrienoic acid (cpd15060): formula C17H27O2, charge -1, mass 263.0; SMILES CC/C=C\C/C=C\C/C=C\CCCCCCC(=O)[O-]; InChIKey FAFSAZIEJFMBBY-PDBXOOCHSA-M; synonyms (8Z,11Z,14Z)-8,11,14-Heptadecatrienoic acid; (8Z,11Z,14Z)-heptadeca-8,11,14-trienoate; (8Z,11Z,14Z)-heptadecatrienoate; (8Z,11Z,14Z)-heptadecatrienoate(1-); KEGG C16344; ChEBI 76152; reaction: H2O + Heptadecatrienal + Sulfur-Acceptors <=> 3 H+ + Heptadecatrienoic acid + Donor-H2 (rxn49257)
Volicitin (cpd15061): formula C23H37N2O5, charge -1, mass 421.0; SMILES CC(O)/C=C\C/C=C\C/C=C\CCCCCCCC(=O)NC(CCC(N)=O)C(=O)[O-]; InChIKey YDUZXFXPORORCL-XAFOFORCSA-M; synonyms N-(17-Hydroxylinolenoyl)-L-glutamine; KEGG C16345
17-Hydroxylinolenic acid (cpd15062): formula C18H29O3, charge -1, mass 293.0; SMILES CC(O)/C=C\C/C=C\C/C=C\CCCCCCCC(=O)[O-]; InChIKey PSQSSLVXOIJSMX-XAFOFORCSA-M; synonyms (9Z,12Z,15Z)-17-Hydroxyoctadecatri-9,12,15-enoic acid; KEGG C16346